Text mining of the figure suggests these Homo sapiens genes: ANGPT1, NRP1, NR2F2, VEGFA, NOSIP, NOTCH1, NOS3, CAV1, DNM2, CASP3, CASP8, NOSTRIN, ETS1, ITGA1, MMP9, ITGAV, PROK1, GRB2, GUCY1A1, LPAR6, RALB, GUCY1A2, ADCY4, ADCY1, LPAR4, PLCG2, CHRNE, ADCY7, RAP2A, RASD2, PLA2G2A, PVR

Caption: VEGFA-ligand-dependent mechanisms are involved in proliferative diabetic retinopathy. (a) Network of DEGs affected by VEGFA (Ingenuity Pathway Analysis (IPA)), based on which VEGFA was predicted as an activated upstream regulator. (b) IPA canonical pathway VEGF family ligand receptor interactions. (c) IPA canonical pathway Enos signalling. (d) Heatmap of log2-transformed normalized read counts of DEGs in VEGF family ligand receptor interactions and Enos signalling IPA canonical pathways. Genes in VEGF family ligand receptor interactions, Enos signalling or both pathways are indicated in blue, red, and purple, respectively. Arrow indicates the PDR patient who had received no preoperative retinal laser photocoagulation (Patient 13). (*) Yellow arrows in (b) and (d) indicate that findings are inconsistent with the state of downstream molecule (IPA). The network and pathways in (a), (b) and (c) were generated through the use of IPA (QIAGEN Inc., https://www.qiagenbioinformatics.com/products/ingenuity-pathway-analysis).
Paper: Proliferative diabetic retinopathy transcriptomes reveal angiogenesis, anti-angiogenic therapy escape mechanisms, fibrosis and lymphatic involvement. Ani Korhonen, et al. Sci Rep. 2021;11:18810. PMC8458546, F3
Pathway figure: Proliferative diabetic retinopathy transcriptomes reveal angiogenesis, anti-angiogenic therapy escape mechanisms, fibrosis and lymphatic involvement
